4-(1-methyl-5-hydroxy-2-pyrrolidinyl)-3-oxobutanoate methyl ester (cpd25833) in ModelSEED biochemistry

formula C10H18NO4, charge 1, mass 215.0; SMILES COC(=O)CC(=O)CC1CCC(O)[NH+]1C; InChIKey MAAWASALXHTIIA-UHFFFAOYSA-O

MetaCyc CPD-9774

Formed in:
- 4-(1-methyl-2-pyrrolidinyl)-3-oxobutanoate methyl ester => 4-(1-methyl-5-hydroxy-2-pyrrolidinyl)-3-oxobutanoate methyl ester (rxn25438)
Consumed in:
- 4-(1-methyl-5-hydroxy-2-pyrrolidinyl)-3-oxobutanoate methyl ester <=> H2O + 2-carbomethoxy-3-tropinone (rxn25439)